Regulon: RUMGNA_00848 regulon
Species: Ruminococcus gnavus ATCC 29149
Database: RegPrecise 3
Biological process: Multidrug resistance; Multidrug efflux
Regulator family: GntR/Others
Regulator locus tag: RUMGNA_00848
Regulog: RUMGNA_00848 - Clostridia-3
Regulator type: Transcription factor
Size: 3 genes in 1 operons
Method: comparative genomics reconstruction; positions are relative to the first gene's start codon

Regulated operons:
- RUMGNA_00848-BH0652-BH0653. Site: TTTACAAACTGTACATATTTGATATTGACAGTAATTACA at -96 (score 6.7). Genes: RUMGNA_00848: Transcriptional regulator, GntR family; BH0652 (RUMGNA_00847): ABC-type multidrug transport system, ATPase component; BH0653 (RUMGNA_00846): ABC-type multidrug transport system, permease component.
